Reaction: H+ + NADPH + O2 + N-Acetylneuraminate <-> H2O + NADP+ + N-Glycoloyl-neuraminate (SABIO-RK)